Pathway figure: Evolution of a Complex Locus for Terpene Biosynthesis in Solanum
Paper: Evolution of a Complex Locus for Terpene Biosynthesis in Solanum. Yuki Matsuba, et al. Plant Cell. 2013 Jun;25(6):2022-2036. PMC3723610, F1

Caption: Terpene Biosynthesis in Solanum.(A) Biosynthesis of cis- and trans-prenyldiphosphates.(B) Chemical structures of some monoterpenes and sesquiterpenes synthesized by tomato TPSs.(C) The general pathway in plants to the synthesis of ent-kaurene (a precursor of gibberellins) from and the synthesis of Z-abienol from in N. tabacum.E,E-FPP, 2E,6E-farnesyl diphosphate; zFPS, cis-farnesyl diphosphate synthase; NNDPS, nerylneryl diphosphate synthase; GPS, geranyl diphosphate synthase; FPS, trans-farnesyl diphosphate synthase; GGDPS, geranylgeranyl diphosphate synthase; Nt-CPS2, N. tabacum ent-copalyl diphosphate synthase 2 (=copal-8-ol diphosphate synthase); Nt-ABS, N. tabacum Z-abienol synthase.
